Gut microbiota-derived metabolites in regulating ALI/ARDS
Gut microbiota and metabolites in acute lung injury: mechanisms and therapeutic perspectives. Shuyuan Yi, et al. Respir Res. 2026 Jan 24;27(NA). PMC12914935, F3

Mechanisms of gut microbiota-derived metabolites in regulating ALI/ARDS. This figure details the specific signaling pathways and cellular targets of key metabolite classes. SCFAs (including acetate, propionate, and butyrate) may exert protective effects against ALI through their regulatory effects on immune cells. Dietary fibre intake promotes the enrichment of SCFA-producing gut bacteria and further regulates inflammatory factors to modulate innate lung immune tension, thereby reducing lung injury. Active components in some traditional Chinese medicines have also been found in numerous studies to alleviate lung inflammation by increasing SCFAs production. Amino acid metabolites, as important biomolecules, play a key role in ALI/ARDS, particularly in immune regulation and energy metabolism. Primary bile acids, including CA and CDCA, are synthesised in the liver and released into the intestines via the bile ducts. Under the action of intestinal bacteria, they form secondary bile acids such as DA, UDCA, and taurochenodeoxycholic acid (TCDCA). Additionally, other metabolites such as succinate, TMA, and nicotinic acid—important intermediates in the tricarboxylic acid cycle—can also regulate ALI by modulating the gut microbiota, host immunity, and inflammatory signaling pathways. CA: Cholic acid; CDCA: chenodeoxycholic acid; DA: Deoxycholic acid; TMA: Trimethylamine; UDCA: Ursodeoxycholic acid
